Biglycan Interacts with Type I Insulin-like Receptor (IGF-IR) Signaling Pathway to Regulate Osteosarcoma Cell Growth and Response to Chemotherapy
Biglycan Interacts with Type I Insulin-like Receptor (IGF-IR) Signaling Pathway to Regulate Osteosarcoma Cell Growth and Response to Chemotherapy. Eirini-Maria Giatagana, et al. Cancers (Basel). 2022 Mar;14(5):1196. PMC8909324, F12

Biglycan interacts with IGF-IR to regulate osteosarcoma cells behavior. Biglycan binds to IGF-IR and activates the signaling cascade of the receptor. This complex formation stimulates the IGF-IR uptake to the cytoplasm, its sumoylation, and deposition to the nucleus where the receptor, putatively, acts as a transcriptional regulator or target genes. This mechanism involves biglycan in prolonged IGF-IR activation. The synergistic action of these molecules increases MG63 osteosarcoma cells aggressiveness, leading to enhanced growth and chemoresistance.

Candidate Homo sapiens genes, from OCR of the figure and alias matching: SUMO1, CS, PTEN
